Mitochondrially localized protein kinases associated with the RISK pathway on the mitochondrial function of cardiomyocytes or cardiomyocyte cell lines
Mitochondrial Kinase Signaling for Cardioprotection. Kerstin Boengler, et al. Int J Mol Sci. 2024 Apr;25(8). PMC11049936, F3

Effects of mitochondrially localized protein kinases associated with the RISK pathway on the mitochondrial function of cardiomyocytes or cardiomyocyte cell lines. The figure summarizes the effects of mitochondrially localized glycogen synthase kinase 3β (GSK3β, turquoise), hexokinase II (HKII, light blue), and adenosine monophosphate-activated protein kinase (AMPK, dark blue) on mitochondrial function. Arrows pointing upwards indicate an activating effect upon a cardioprotective stimulus; arrows pointing downwards indicate an inhibiting effect upon a cardioprotective stimulus; lines without an arrowhead indicate influence on mitochondrial function without cardioprotective stimulus; light blue dotted arrow with question mark refers to an alternative localization of HKII within the mitochondrial matrix; for further details, see Table 2. Created with BioRender.com. Abbreviations: I, II, II, IV, V (ATP synthase) indicate respiratory chain complexes; ADP: adenosine diphosphate; ANT: adenine nucleotide transporter; ATP: adenosine triphosphate; BKCa: Ca2+-activated potassium channel; KATP: ATP-dependent potassium channel; MPTP: mitochondrial permeability transition pore; ROS: reactive oxygen species; VDAC: voltage-dependent anion channel

Text mining of the figure suggests these Homo sapiens genes: TH, VDAC1, VDAC2, VDAC3, WDTC1, ATP8A2, GSK3B, HK2, SLC25A4, SLC25A6, PRKAA1, PRKAA2, PRKAB1, PRKAB2, PRKAG1, PRKAG2, PRKAG3
